MNXR171847: reaction in the MetaNetX namespace

Reaction: (12S)-hydroxy-(5Z,8Z,10E,14Z)-eicosatetraenoate (MNXM1368131) + O2 (MNXM735438) = (5S)-hydroperoxy-(12S)-hydroxy-(6E,8Z,10E,14Z)-eicosatetraenoate (MNXM748132)
Mass and charge balanced.
Compounds:
- (12S)-hydroxy-(5Z,8Z,10E,14Z)-eicosatetraenoate (MNXM1368131; chebi:90680), C20H31O3, charge -1, SMILES CCCCC/C=C\C[C@H](O)/C=C/C=C\C/C=C\CCCC(=O)[O-]
- O2 (MNXM735438; chebi:15379), O2, charge 0, SMILES O=O
- (5S)-hydroperoxy-(12S)-hydroxy-(6E,8Z,10E,14Z)-eicosatetraenoate (MNXM748132; chebi:145837), C20H31O5, charge -1, SMILES CCCCC/C=C\C[C@H](O)/C=C/C=C\C=C\[C@H](CCCC(=O)[O-])OO

The same reaction in each source database:
- Rhea 62648: (12S)-hydroxy-(5Z,8Z,10E,14Z)-eicosatetraenoate + O2 = (5S)-hydroperoxy-(12S)-hydroxy-(6E,8Z,10E,14Z)-eicosatetraenoate
